pyrimidine deoxyribonucleotides de novo biosynthesis I

Source: MetaCyc pathway diagram

Processes:
1. UDP + a reduced thioredoxin => H2O + an oxidized thioredoxin + dUDP
   catalysed by: RDPR-I (NrdA, NrdB); ribonucleoside-diphosphate reductase (ribonucleoside-diphosphate reductase, small subunit R4, ribonucleoside-diphosphate reductase, small subunit R2, ribonucleoside-diphosphate reductase, large subunit R1); ribonucleoside-diphosphate reductase (AT3G23580, AT2G21790)
2. dUDP + ATP => ADP + dUTP
   catalysed by: AT4G09320; nucleoside diphosphate kinase (NDK A, NDK B); Ndk; nucleoside diphosphate kinase
3. H2O + dUTP => H+ + dUMP + diphosphate
   catalysed by: NudI; Dut (needs or is activated by Mg2+) (inhibited by 2'-deoxyuridine 5'-α,β-imido-diphosphate, dUMP); AT3G46940; Dut (needs or is activated by Zn2+) (inhibited by EDTA, EGTA, o-phenanthroline); mitochondrial deoxyuridine 5'-triphosphate nucleotidohydrolase
4. dUMP + a 5,10-methylenetetrahydrofolate => a 7,8-dihydrofolate + dTMP
   catalysed by: ThyA (needs or is activated by Mg2+, 2-mercaptoethanol) (inhibited by (-)5,10-methylene-5,6,7,8-tetrahydrofolate); dihydrofolate reductase/thymidylate synthase; ThyA (inhibited by F-dUMP, 1843U89); TS; dihydrofolate reductase / thymidylate synthase; thymidylate synthase
5. ATP + dTMP => dTDP + ADP
   catalysed by: TMPK (needs or is activated by Mg2+) (inhibited by 3'-azido-3'-deoxythymidine 5'-phosphate); Tmk (needs or is activated by Mg2+) (inhibited by Na+, dCTP, ammonium, dTTP, ATP, 5-iodo-2'-dUMP, K+, dUMP); AT5G59440; thymidylate kinase; YJR057W
6. dTDP + ATP => dTTP + ADP
   catalysed by: nucleoside diphosphate kinase; AT4G09320; nucleoside diphosphate kinase (NDK A, NDK B); Ndk; Adk
7. H2O + CTP => H+ + phosphate + CDP
   catalysed by: NTPase; nucleoside-triphosphatase [chloroplast inner membrane] (needs or is activated by Mn2+ [chloroplast inner membrane], Mg2+ [chloroplast inner membrane]) (inhibited by vanadate [chloroplast inner membrane], diphosphate [chloroplast inner membrane], NaF [chloroplast inner membrane], ADP [chloroplast inner membrane]); aq_1292
8. a reduced thioredoxin + CDP => H2O + dCDP + an oxidized thioredoxin
   catalysed by: ribonucleoside-diphosphate reductase (ribonucleoside-diphosphate reductase, small subunit R4, ribonucleoside-diphosphate reductase, small subunit R2, ribonucleoside-diphosphate reductase, large subunit R1); RDPR-I (NrdA, NrdB); NrdJ (needs or is activated by Ca2+, Mg2+, adenosylcobalamin, dATP); ribonucleoside-diphosphate reductase (AT3G23580, AT2G21790); ribonucleotide reductase (NrdB, NrdA) (needs or is activated by ATP, Mg2+, L-dithiothreitol) (inhibited by dATP, hydroxyurea)
9. dCDP + ATP => ADP + dCTP
   catalysed by: nucleoside diphosphate kinase; Adk; nucleoside diphosphate kinase (NDK A, NDK B); AT4G09320; Ndk

Identifier: PWY-7184
